LPL, lipoprotein lipase (Homo sapiens)

Lipid-related gene in the LIPID MAPS Proteome Database (LMP002234). Gene ID 4023. UniProt P06858.

Synonyms: HDLCQ11; LIPD
Map Location: 8p22
EC Number: 3.1.1.34
Summary: LPL encodes lipoprotein lipase, which is expressed in heart, muscle, and adipose tissue. LPL functions as a homodimer, and has the dual functions of triglyceride hydrolase and ligand/bridging factor for receptor-mediated lipoprotein uptake. Severe mutations that cause LPL deficiency result in type I hyperlipoproteinemia, while less extreme mutations in LPL are linked to many disorders of lipoprotein metabolism. [provided by RefSeq, Jul 2008]
Catalytic Activity: Triacylglycerol + H(2)O = diacylglycerol + a carboxylate.
Disease: Lipoprotein lipase deficiency (LPL deficiency) [MIM
Function: The primary function of this lipase is the hydrolysis of triglycerides of circulating chylomicrons and very low density lipoproteins (VLDL). Binding to heparin sulfate proteogylcans at the cell surface is vital to the function. The apolipoprotein, APOC2, acts as a coactivator of LPL activity in the presence of lipids on the luminal surface of vascular endothelium (By similarity).
Ptm: Tyrosine nitration after lipopolysaccharide (LPS) challenge down-regulates the lipase activity.
Similarity: Belongs to the AB hydrolase superfamily. Lipase family.
Similarity: Contains 1 PLAT domain. {ECO
Subcellular Location: Cell membrane ; Lipid-anchor, GPI-anchor {ECO
Subunit: Homodimer (By similarity). Interacts with APOC2; the interaction activates LPL activity in the presence of lipids. Interacts with GPIHBP1. {ECO
GO function: apolipoprotein binding (IPI); heparin binding (IDA); lipoprotein lipase activity (IDA); phospholipase activity (ISS); receptor binding (IPI); triglyceride binding (IEA); triglyceride lipase activity (IDA)
GO process: chylomicron remodeling (IC); fatty acid biosynthetic process (IDA); lipoprotein metabolic process (TAS); phospholipid metabolic process (ISS); phototransduction, visible light (TAS); positive regulation of cholesterol storage (IMP); positive regulation of macrophage derived foam cell differentiation (IC); positive regulation of sequestering of triglyceride (IMP); response to cold (IEA); response to drug (IEA); retinoid metabolic process (TAS); small molecule metabolic process (TAS); triglyceride biosynthetic process (IEA); triglyceride catabolic process (IDA); triglyceride homeostasis (IGI); triglyceride metabolic process (ISS); very-low-density lipoprotein particle remodeling (IDA)
GO component: anchored component of membrane (IEA); cell surface (IEA); chylomicron (IEA); extracellular matrix (IEA); extracellular region (TAS); extracellular space (IDA); extracellular vesicular exosome (IDA); plasma membrane (IEA); very-low-density lipoprotein particle (IEA)
Domains: Alpha/Beta hydrolase fold; Lipase, N-terminal; Lipase/lipooxygenase, PLAT/LH2; Lipoprotein lipase; Lipoprotein_lipase_LIPH; PLAT/LH2 domain; Triacylglycerol lipase family